Receptor: Lrp4
Organism: Rattus norvegicus
Protein name: Low-density lipoprotein receptor-related protein 4

Ligands in cell-cell communication lists:
Agrn (Agrin): listed by ConnectomeDB2025; inferred from the human pair; PMID 18848351
Apoe (Apolipoprotein E): listed by ConnectomeDB2025; inferred from the human pair; PMID 17889837
App (Amyloid-beta precursor protein): listed by ConnectomeDB2025; inferred from the human pair; PMID 23986861
Colq (Acetylcholinesterase collagenic tail peptide): listed by ConnectomeDB2025; PMID 37356721
Dkk1: listed by ConnectomeDB2025; inferred from the human pair; PMID 19936252
Sost (Sclerostin): listed by ConnectomeDB2025; inferred from the human pair; PMID 19936252
Sostdc1 (Sclerostin domain-containing protein 1): listed by ConnectomeDB2025; inferred from the human pair; PMID 19116665